EC 3.2.1.54: cyclomaltodextrinase (BRENDA) (part 2 of 4)
Reaction: Cyclomaltodextrin + H2O = linear maltodextrin

Yang, S.J.; Wang, Z.; Zhang, S.Z. Purification and properties of cyclodextrinase from Bacillus stearothermophilus HY-1 (1996), Ann. N. Y. Acad. Sci., 799, 425-428.
Organisms: Geobacillus stearothermophilus, Geobacillus stearothermophilus HY-1
Protein: HY-1 [Geobacillus stearothermophilus, Geobacillus stearothermophilus HY-1]
Substrates and products: amylopectin + H2O -> maltose + ? [Geobacillus stearothermophilus, Geobacillus stearothermophilus HY-1]; amylose + H2O -> ? [Geobacillus stearothermophilus, Geobacillus stearothermophilus HY-1]; cyclomaltodextrin + H2O -> maltodextrin [Geobacillus stearothermophilus, Geobacillus stearothermophilus HY-1]; pullulan + H2O -> panose + maltose + glucose [Geobacillus stearothermophilus, Geobacillus stearothermophilus HY-1]; starch + H2O -> glucose + maltose [Geobacillus stearothermophilus, Geobacillus stearothermophilus HY-1]
Inhibitors (-): Cu2+ (relative activity 1.6%) [Geobacillus stearothermophilus]; diethyldicarbonate (DEPC 10 mM, relative activity 2.3%) [Geobacillus stearothermophilus]; Fe3+ (relative activity 33%) [Geobacillus stearothermophilus]; Hg2+ (relative activity 1.6%) [Geobacillus stearothermophilus]; N-bromosuccinimide (0.1 mM, relative activity 8%, 1.0 mM, relative activity 4.6%) [Geobacillus stearothermophilus]; Zn2+ (relative activity 1.5%) [Geobacillus stearothermophilus]
Molecular weight: 61000 Da (SDS-PAGE) [Geobacillus stearothermophilus]
pH optimum: 6.2 [Geobacillus stearothermophilus]
Temperature optimum: 55 °C [Geobacillus stearothermophilus]

Lee, H.S.; Kim, M.S.; Cho, H.S.; Kim, J.I.; Kim, T.J.; Choi, J.H.; Park, C.; Oh, B.H.; Park, K.H. Cyclomaltodextrinase, neopullulanase, and maltogenic amylase are nearly indistinguishable from each other (2002), J. Biol. Chem., 277, 21891-21897.
Organisms: Bacillus sp. (in: Bacteria)
Protein: alcalophilic strain I-5
Substrates and products: alpha-cyclomaltodextrin + H2O -> alpha-D-glucose + maltose; beta-cyclomaltodextrin + H2O -> alpha-D-glucose + maltose; gamma-cyclomaltodextrin + H2O -> alpha-D-glucose + maltose; pullulan + H2O -> ?; starch + H2O -> alpha-D-glucose + maltose
KM: 1.43 mM for beta-cyclomaltodextrin (pH 6.0, dimer); 8.68 mM for beta-cyclomaltodextrin (pH 7.0, dodecamer)
kcat: 0.7 s-1 for beta-cyclomaltodextrin (pH 7.0, dodecamer); 1.68 s-1 for beta-cyclomaltodextrin (pH 6.0, dimer)
Variants: construction of a mutant enzyme lacking the C-terminal domain, expression as insoluble protein in Escherichia coli
Subunits: dimer (domain-swapped dimer); dodecamer (dodecameric assembly of 6 copies of the dimer, most active form); pH-dependent association and dissociation of the enzyme dimeric units, structure determination and analysis, enzyme has a beta-stranded N-terminal domain, residues 1-123, a central (alphabeta)8 barrel domain, and a beta-stranded C-terminal domain, residues 505-583
Crystal structure: 10 mg/ml purified recombinant enzyme in 10 mM HEPES, pH 7.5 and 1 mM 2-mercaptoethanol, hanging drop vapour diffusion method by addition of equal amount of 0.002 ml of precipitant solution containing 50% PEG 200, and 0.1 M HEPES, pH 7.0, equilibration against 1 ml, 22°C, X-ray diffraction structure determination and analysis at 3.3 A resolution
Cloning: expression of wild-type and mutant enzymes in Escherichia coli strain MC1061
Purification: recombinant enzyme from Escherichia coli by ammonium sulfate precipitation and Sepharose Q chromatography
Names used: CDase

Park, K.H.; Kim, T.J.; Cheong, T.K.; Kim, J.W.; Oh, B.H.; Svensson, B. Structure, specificity and function of cyclomaltodextrinase, a multispecific enzyme of the alpha-amylase family (2000), Biochim. Biophys. Acta, 1478, 165-185.
Organisms: Alicyclobacillus acidocaldarius, Bacteroides ovatus, Escherichia coli, Flavobacterium sp., Paenibacillus macerans, Thermoanaerobacter ethanolicus, Thermoanaerobacter ethanolicus 39E, Thermotoga maritima, Thermotoga maritima MSB8 / DSM 3109 / ATCC 43589, Weizmannia coagulans, Bacillus sp. (in: Bacteria), Geobacillus stearothermophilus, Geobacillus stearothermophilus K-12481, Klebsiella oxytoca, Klebsiella oxytoca M5a1, Lysinibacillus sphaericus, Xanthomonas campestris, Xanthomonas campestris K-11151
Protein: strain I-5 and the alkalophilic enzyme-containing strain [Bacillus sp. (in: Bacteria)]; starin K-12481 [Geobacillus stearothermophilus, Geobacillus stearothermophilus K-12481]; enzyme CymH [Klebsiella oxytoca, Klebsiella oxytoca M5a1]; strains E-244 and ATC7055 [Lysinibacillus sphaericus]; bifunctional enzyme with combined activities of alpha-amylase and CD-/pullulan-degrading enzyme [Xanthomonas campestris, Xanthomonas campestris K-11151]
Reaction and mechanism: cyclomaltodextrin + H2O = linear maltodextrin (also hydrolyses linear maltodextrin, model of coupled hydrolysis and transglycosylation catalyzed by cyclodextrin-degrading enzymes, catalytic mechanism of double-displacement reaction, active site cleft structure, conserved Glu332 plays an important role in the binding of oligosaccharide acceptors) [Paenibacillus macerans]; cyclomaltodextrin + H2O = linear maltodextrin (model of coupled hydrolysis and transglycosylation catalyzed by cyclodextrin-degrading enzymes, catalytic mechanism of double-displacement reaction, active site cleft structure, catalytically important residues are Asp325, Glu354, and Asp421, conserved Glu332 plays an important role in the binding of oligosaccharide acceptors) [Thermoanaerobacter ethanolicus]; cyclomaltodextrin + H2O = linear maltodextrin (model of coupled hydrolysis and transglycosylation catalyzed by cyclodextrin-degrading enzymes, catalytic mechanism of double-displacement reaction, active site cleft structure, conserved Glu332 plays an important role in the binding of oligosaccharide acceptors) [Escherichia coli, Geobacillus stearothermophilus, Lysinibacillus sphaericus, Weizmannia coagulans, Bacillus sp. (in: Bacteria), Xanthomonas campestris, Flavobacterium sp., Thermotoga maritima, Klebsiella oxytoca, Bacteroides ovatus, Alicyclobacillus acidocaldarius]
Natural substrates and products: physiological role of the enzyme [Escherichia coli, Geobacillus stearothermophilus, Lysinibacillus sphaericus, Weizmannia coagulans, Bacillus sp. (in: Bacteria), Paenibacillus macerans, Xanthomonas campestris, Flavobacterium sp., Thermotoga maritima, Thermoanaerobacter ethanolicus, Bacteroides ovatus, Alicyclobacillus acidocaldarius, Thermoanaerobacter ethanolicus 39E, Geobacillus stearothermophilus K-12481, Xanthomonas campestris K-11151, Thermotoga maritima MSB8 / DSM 3109 / ATCC 43589]; physiological role of the enzyme, starch utilization pathway [Klebsiella oxytoca, Klebsiella oxytoca M5a1]
Substrates and products: acarbose + H2O -> ? (substrate is a pseudotetrasaccharide and potent inhibitor of glucosidases) [Bacillus sp. (in: Bacteria), Thermotoga maritima, Thermotoga maritima MSB8 / DSM 3109 / ATCC 43589]; alpha-cyclomaltodextrin + H2O -> alpha-D-glucose + maltose [Paenibacillus macerans]; alpha-cyclomaltodextrin + H2O -> alpha-D-glucose + maltose (composed of 6 to 8 D-glucopyranosyl residues) [Escherichia coli, Geobacillus stearothermophilus, Lysinibacillus sphaericus, Weizmannia coagulans, Bacillus sp. (in: Bacteria), Xanthomonas campestris, Flavobacterium sp., Thermotoga maritima, Thermoanaerobacter ethanolicus, Alicyclobacillus acidocaldarius, Thermoanaerobacter ethanolicus 39E, Geobacillus stearothermophilus K-12481, Xanthomonas campestris K-11151, Thermotoga maritima MSB8 / DSM 3109 / ATCC 43589]; amylose + H2O -> alpha-D-glucose + maltose [Xanthomonas campestris, Xanthomonas campestris K-11151]; beta-cyclomaltodextrin + H2O -> alpha-D-glucose + maltose [Paenibacillus macerans]; beta-cyclomaltodextrin + H2O -> alpha-D-glucose + maltose (composed of 6 to 8 D-glucopyranosyl residues) [Escherichia coli, Geobacillus stearothermophilus, Lysinibacillus sphaericus, Weizmannia coagulans, Bacillus sp. (in: Bacteria), Xanthomonas campestris, Flavobacterium sp., Thermotoga maritima, Thermoanaerobacter ethanolicus, Alicyclobacillus acidocaldarius, Thermoanaerobacter ethanolicus 39E, Geobacillus stearothermophilus K-12481, Xanthomonas campestris K-11151, Thermotoga maritima MSB8 / DSM 3109 / ATCC 43589]; cyclomaltodextrin + H2O -> alpha-D-glucose + maltose (composed of 6 to 8 D-glucopyranosyl residues) [Bacteroides ovatus]; cyclomaltodextrin + H2O -> maltooligosaccharide (composed of 6 to 8 D-glucopyranosyl residues) [Klebsiella oxytoca, Klebsiella oxytoca M5a1]; gamma-cyclomaltodextrin + H2O -> alpha-D-glucose + maltose [Paenibacillus macerans]; gamma-cyclomaltodextrin + H2O -> alpha-D-glucose + maltose (composed of 6 to 8 D-glucopyranosyl residues) [Escherichia coli, Geobacillus stearothermophilus, Lysinibacillus sphaericus, Weizmannia coagulans, Bacillus sp. (in: Bacteria), Xanthomonas campestris, Flavobacterium sp., Thermotoga maritima, Thermoanaerobacter ethanolicus, Alicyclobacillus acidocaldarius, Thermoanaerobacter ethanolicus 39E, Geobacillus stearothermophilus K-12481]; linear maltodextrins + H2O -> alpha-D-glucose + maltose [Escherichia coli, Geobacillus stearothermophilus, Weizmannia coagulans, Bacillus sp. (in: Bacteria), Thermotoga maritima, Thermoanaerobacter ethanolicus]; linear maltoheptaose + H2O -> alpha-D-glucose + maltose [Flavobacterium sp.]; linear maltohexaose + H2O -> alpha-D-glucose + maltose [Flavobacterium sp.]; linear maltooctaose + H2O -> alpha-D-glucose + maltose [Flavobacterium sp.]; broad specificity, cleavage of alpha-1,4- and alpha-1,6-glycosidic bonds, the cyclomaltodextrins are the preferred substrates, substrate ring size effects the activity [Weizmannia coagulans]; broad specificity, cleavage of alpha-1,4- and alpha-1,6-glycosidic bonds, the cyclomaltodextrins are the preferred substrates, substrate ring size effects the activity, the enzyme also shows transglucosylation activity transferring cleavage products to the sugar moiety of various acceptor molecules resulting in a series of branched oligosaccharides [Paenibacillus macerans]; broad specificity, cleavage of alpha-1,4- and alpha-1,6-glycosidic bonds, the cyclomaltodextrins are the preferred substrates, substrate ring size effects the activity, the enzyme also shows transglucosylation activity transferring cleavage products to the sugar moiety of various acceptor molecules resulting in a series of branched oligosaccharides, part of the cyclomaltodextrin binding site is located between the third and fourth conserved regions [Alicyclobacillus acidocaldarius]; broad specificity, cleavage of alpha-1,4-glycosidic bonds, linear maltodextrins are the preferred substrates before cyclomaltodextrins, soluble starch, and pullulan, substrate ring size effects the activity [Geobacillus stearothermophilus, Geobacillus stearothermophilus K-12481]
Substrates and products: broad specificity, cleavage of alpha-1,4-glycosidic bonds, the cyclomaltodextrins are the preferred substrates, substrate ring size effects the activity [Xanthomonas campestris, Xanthomonas campestris K-11151]; broad specificity, cleavage of alpha-1,4-glycosidic bonds, the cyclomaltodextrins are the preferred substrates, substrate ring size effects the activity, substrate specificity is different between different the strains, overview, part of the cyclomaltodextrin binding site is located between the third and fourth conserved regions [Lysinibacillus sphaericus]; broad specificity, cleavage of alpha-1,4-glycosidic bonds, the linear maltodextrins are the preferred substrates, substrate ring size effects the activity [Thermotoga maritima, Thermotoga maritima MSB8 / DSM 3109 / ATCC 43589]; broad specificity, cleavage of mainly alpha-1,4- and also alpha-1,6-glycosidic bonds in strain I-5, the cyclomaltodextrins are the preferred substrates, substrate ring size effects the activity, the enzyme also shows very high transglucosylation activity transferring cleavage products to the sugar moiety of various acceptor molecules resulting in a series of branched oligosaccharides with alpha-1,3-, alpha1,4-, and alpha1,6-glycosidic bonds in strain I-5, substrate specificities and cleavage activities are different between different Bacillus strains, overview, part of the cyclomaltodextrin binding site is located between the third and fourth conserved regions [Bacillus sp. (in: Bacteria)]; broad substrate specificity, cleavage of alpha-1,4- and alpha-1,6-glycosidic bonds, the cyclomaltodextrins and linear maltodextrins are the preferred substrates, substrate ring size effects the activity, the enzyme also shows very high transglucosylation activity transferring cleavage products to the sugar moiety of various acceptor molecules resulting in a series of branched oligosaccharides in alpha-1,4- and alpha1,6-glycosidic bonds [Flavobacterium sp.]; broad substrate specificity, cleavage of alpha-1,4-glycosidic bonds, the cyclomaltodextrins are the preferred substrates, substrate ring size effects the activity, part of the cyclomaltodextrin binding site is located between the third and fourth conserved regions [Thermoanaerobacter ethanolicus, Thermoanaerobacter ethanolicus 39E]; part of the cyclomaltodextrin binding site is located between the third and fourth conserved regions [Klebsiella oxytoca, Klebsiella oxytoca M5a1]; pullulan + H2O -> branched pullulan tetrasaccharide (substrate is a linear polysaccharide composed of maltotriose units linked by alpha-1,6-bonds, low activity; product: main products) [Flavobacterium sp.]; pullulan + H2O -> panose + maltose (substrate is a linear polysaccharide composed of maltotriose units linked by alpha-1,6-bonds, low activity; product: main products) [Geobacillus stearothermophilus, Lysinibacillus sphaericus, Bacillus sp. (in: Bacteria), Paenibacillus macerans, Xanthomonas campestris, Thermoanaerobacter ethanolicus, Alicyclobacillus acidocaldarius]; starch + H2O -> alpha-D-glucose + maltose (no formation of cyclodextrins as products) [Lysinibacillus sphaericus, Weizmannia coagulans, Paenibacillus macerans, Thermoanaerobacter ethanolicus, Alicyclobacillus acidocaldarius]; starch + H2O -> alpha-D-glucose + maltose (soluble starch, no formation of cyclodextrins as products) [Geobacillus stearothermophilus, Bacillus sp. (in: Bacteria), Xanthomonas campestris, Flavobacterium sp., Thermotoga maritima]
Localisation: cytoplasm [Klebsiella oxytoca]; periplasm [Xanthomonas campestris]
Variants: I388E (mutant from strain I-5, decreased hydrophobicity, between the third and the fourth conserved region resulting in decreased cyclomaltodextrin degrading activity) [Bacillus sp. (in: Bacteria)]; single mutants of the catalytic residues Asp325, Glu354, and Asp421 are catalytically inactive [Thermoanaerobacter ethanolicus]; V380T (mutant from strain I-5, decreased hydrophobicity, between the third and the fourth conserved region resulting in decreased cyclomaltodextrin degrading activity) [Bacillus sp. (in: Bacteria)]
Subunits: dimer (2 * 67000) [Geobacillus stearothermophilus]; dimer (2 * 67000, alkalophilic strain) [Bacillus sp. (in: Bacteria)]; dimer (2 * 91200-95000, strain ATCC7055, 2 * 72000, strain E-244) [Lysinibacillus sphaericus]; monomer (1 * 66000) [Thermoanaerobacter ethanolicus]; monomer (1 * 62000) [Flavobacterium sp.]; multidomain (alphabeta)8 barrel structure [Geobacillus stearothermophilus, Thermoanaerobacter ethanolicus]; multidomain (alphabeta)8 barrel structure, no N-terminal domain, the oligomeric state of the enzyme in vitro depends on the protein concentration and the type of added salt [Thermotoga maritima]; multidomain (alphabeta)8 barrel structure, scheme of dimeric enzyme in transglycosylation mode, transglycosylation is best performed in the dimeric state [Flavobacterium sp.]; multidomain (alphabeta)8 barrel structure, scheme of dimeric enzyme in transglycosylation mode, transglycosylation is best performed in the dimeric state, the oligomeric state of the enzyme in vitro depends on the protein concentration and the type of added salt [Bacillus sp. (in: Bacteria), Paenibacillus macerans]; multidomain (alphabeta)8 barrel structure, scheme of dimeric enzyme in transglycosylation mode, transglycosylation is best performed in the dimeric statethe oligomeric state of the enzyme in vitro depends on the protein concentration and the type of added salt [Alicyclobacillus acidocaldarius]; multidomain (alphabeta)8 barrel structure, the oligomeric state of the enzyme in vitro depends on the protein concentration and the type of added salt [Escherichia coli, Lysinibacillus sphaericus, Weizmannia coagulans, Xanthomonas campestris, Klebsiella oxytoca, Bacteroides ovatus]; octamer (8 * 65000, strain I-5, in solution) [Bacillus sp. (in: Bacteria)]; oligomer [Paenibacillus macerans, Bacteroides ovatus, Alicyclobacillus acidocaldarius]; oligomer (x * 55000) [Xanthomonas campestris, Thermotoga maritima]; oligomer (x * 66000) [Escherichia coli]; oligomer (x * 62000) [Weizmannia coagulans]; oligomer (x * 69000) [Klebsiella oxytoca]
Molecular weight: 55000 Da (x * 55000) [Xanthomonas campestris, Thermotoga maritima]; 62000 Da (x * 62000) [Weizmannia coagulans]; 62000 Da (1 * 62000) [Flavobacterium sp.]; 65000 Da (8 * 65000, strain I-5, in solution) [Bacillus sp. (in: Bacteria)]; 66000 Da (x * 66000) [Escherichia coli]; 66000 Da (1 * 66000) [Thermoanaerobacter ethanolicus]; 67000 Da (2 * 67000) [Geobacillus stearothermophilus]; 67000 Da (2 * 67000, alkalophilic strain) [Bacillus sp. (in: Bacteria)]; 69000 Da (x * 69000) [Klebsiella oxytoca]; 72000 Da (2 * 91200-95000, strain ATCC7055, 2 * 72000, strain E-244) [Lysinibacillus sphaericus]
pH optimum: 4.5 [Xanthomonas campestris]; 5.9 [Thermoanaerobacter ethanolicus]; 6-7.5 [Flavobacterium sp.]; 6-6.5 (strain ATCC7055) [Lysinibacillus sphaericus]; 6 (alkalophilic strain) [Bacillus sp. (in: Bacteria)]; 6.2 [Weizmannia coagulans]; 6.5 [Geobacillus stearothermophilus, Thermotoga maritima]; 6.5 (strain I-5) [Bacillus sp. (in: Bacteria)]; 7 [Bacteroides ovatus]; 8 (strain E-244) [Lysinibacillus sphaericus]
Temperature optimum: 40 °C (strain ATCC7055) [Lysinibacillus sphaericus]; 42 °C [Bacteroides ovatus]; 45 °C (strain E-244) [Lysinibacillus sphaericus]; 45 °C (strain I-5) [Bacillus sp. (in: Bacteria)]; 50 °C [Weizmannia coagulans]; 50 °C (alkalophilic strain) [Bacillus sp. (in: Bacteria)]; 55 °C [Xanthomonas campestris]; 60 °C [Geobacillus stearothermophilus]; 65 °C [Thermoanaerobacter ethanolicus]; 85 °C (recombinant enzyme, substrates cyclomaltodextrins, starch, and acarbose) [Thermotoga maritima]
Cloning: DNA sequence determination and analysis [Klebsiella oxytoca]; DNA sequence determination and analysis, expression in Escherichia coli [Thermotoga maritima]
Names used: alpha-amylase [Xanthomonas campestris]; CD-/pullulan-hydrolyzing enzyme [Escherichia coli, Geobacillus stearothermophilus, Lysinibacillus sphaericus, Weizmannia coagulans, Bacillus sp. (in: Bacteria), Paenibacillus macerans, Xanthomonas campestris, Flavobacterium sp., Thermotoga maritima, Klebsiella oxytoca, Thermoanaerobacter ethanolicus, Bacteroides ovatus, Alicyclobacillus acidocaldarius]; CDase [Escherichia coli, Geobacillus stearothermophilus, Lysinibacillus sphaericus, Weizmannia coagulans, Bacillus sp. (in: Bacteria), Paenibacillus macerans, Xanthomonas campestris, Flavobacterium sp., Thermotoga maritima, Klebsiella oxytoca, Thermoanaerobacter ethanolicus, Bacteroides ovatus, Alicyclobacillus acidocaldarius]; cyclodextrinase [Paenibacillus macerans]; cycloheptaglucanase [Paenibacillus macerans]; cyclohexaglucanase [Paenibacillus macerans]; CymH [Klebsiella oxytoca]; the enzyme belongs to the alpha-amylase family of enzymes [Escherichia coli, Geobacillus stearothermophilus, Lysinibacillus sphaericus, Weizmannia coagulans, Bacillus sp. (in: Bacteria), Paenibacillus macerans, Xanthomonas campestris, Flavobacterium sp., Thermotoga maritima, Klebsiella oxytoca, Thermoanaerobacter ethanolicus, Bacteroides ovatus, Alicyclobacillus acidocaldarius]

Fritzsche, H.B.; Schwede, T.; Schulz, G.E. Covalent and three-dimensional structure of the cyclodextrinase from Flavobacterium sp. no. 92 (2003), Eur. J. Biochem., 270, 2332-2341.
Organisms: Flavobacterium sp.
Protein: cdase (Q8KKG0)
Reaction and mechanism: cyclomaltodextrin + H2O = linear maltodextrin (active site structure)
Substrates and products: alpha-cyclomaltodextrin + H2O -> alpha-D-glucose + maltose; beta-cyclomaltodextrin + H2O -> alpha-D-glucose + maltose; gamma-cyclomaltodextrin + H2O -> alpha-D-glucose + maltose; pullulan + H2O -> ?; starch + H2O -> alpha-D-glucose + maltose
Metals and ions: Ca2+ (determination of the binding site)
Crystal structure: 6 mg/ml purified recombinant enzyme as native and selenomethionine derivatives in 50 mM HEPES, pH 7.5, 3.8 M NaCl, and 3 mM DTT with the SeM-enzyme derivative, equal volumes of protein and reservoir solution, hanging drop vapour diffusion method, 2 days, 15% glycerol for cryoprotection, multiwavelength anomalous X-ray diffraction 3D-structure determination and analysis at 2.1 A resolution
Cloning: DNA and amino acid sequence determination and analysis, expression as native and selenomethionine derivatives in Eschrichia coli BL21(DE3) and B834 (DE3), respectively
Purification: recombinant from Escherichia coli
Names used: CD-degrading enzyme; CDase; cyclodextrinase; enzyme belongs to the glycosylhydrolase family 13

Hashimoto, Y.; Yamamoto, T.; Fujiwara, S.; Takagi, M.; Imanaka, T. Extracellular synthesis, specific recognition, and intracellular degradation of cyclomaltodextrins by the hyperthermophilic archaeon Thermococcus sp. strain B1001 (2001), J. Bacteriol., 183, 5050-5057.
Organisms: Thermococcus sp., Thermococcus sp. B1001
Substrates and products: alpha-cyclomaltodextrin + H2O -> alpha-D-glucose + maltose (55% of the activity with beta-cyclomaltodextrin) [Thermococcus sp., Thermococcus sp. B1001]; beta-cyclomaltodextrin + H2O -> alpha-D-glucose + maltose (best substrate) [Thermococcus sp., Thermococcus sp. B1001]; gamma-cyclomaltodextrin + H2O -> alpha-D-glucose + maltose (33% of the activity with beta-cyclomaltodextrin) [Thermococcus sp., Thermococcus sp. B1001]; linear maltodextrins + H2O -> alpha-D-glucose + maltose (with a small glucose unit, low activity) [Thermococcus sp., Thermococcus sp. B1001]; no activity with pullulan and maltose, soluble starch is a poor substrate [Thermococcus sp., Thermococcus sp. B1001]
Specific activity: 640 µmol/min/mg (purified recombinant enzyme, substrate gamma-cyclomaltodextrin) [Thermococcus sp.]; 1080 µmol/min/mg (purified recombinant enzyme, substrate alpha-cyclomaltodextrin) [Thermococcus sp.]; 1940 µmol/min/mg (purified recombinant enzyme, substrate beta-cyclomaltodextrin) [Thermococcus sp.]
Subunits: x * 79000, recombinant enzyme, SDS-PAGE [Thermococcus sp.]
Molecular weight: 79000 Da (x * 79000, recombinant enzyme, SDS-PAGE) [Thermococcus sp.]
pH optimum: 5.5 (recombinant enzyme) [Thermococcus sp.]
Temperature optimum: 95 °C (recombinant enzyme) [Thermococcus sp.]
Cloning: gene cgtB, DNA and amino acid sequence determination and analysis, expression in Escherichia coli BL21(DE3) [Thermococcus sp.]
Purification: recombinant enzyme from Escherichia coli by heat denaturation [Thermococcus sp.]
Names used: CDase [Thermococcus sp.]

Yang, S.J.; Lee, H.S.; Park, C.S.; Kim, Y.R.; Moon, T.W.; Park, K.H. Enzymatic analysis of an amylolytic enzyme from the hyperthermophilic archaeon Pyrococcus furiosus reveals its novel catalytic properties as both an alpha-amylase and a cyclodextrin-hydrolyzing enzyme (2004), Appl. Environ. Microbiol., 70, 5988-5995.
Organisms: Pyrococcus furiosus
Protein: bifunctional enzyme
Reaction and mechanism: cyclomaltodextrin + H2O = linear maltodextrin (PFTA is a bifunctional enzyme showing alpha-amylase as well as cyclodextrin-hydrolyzing activity)
Substrates and products: 4-nitrophenyl-alpha-D-maltopentaoside + H2O -> 4-nitrophenol + alpha-D-maltopentaoside; acarbose + H2O -> ? (the substrate is a potent inhibitor of alpha-amylases, cyclomaltodextrinase activity); acarbose + H2O -> acarviosine-glucose + alpha-D-glucose; alpha-cyclodextrin + H2O -> ?; alpha-cyclodextrin + H2O -> ? (cyclomaltodextrinase activity); beta-cyclodextrin + H2O -> maltooligosaccharides (product: G1 to G7, maltoheptaose as major product); beta-cyclodextrin + H2O -> panose + maltoheptaose (cyclomaltodextrinase activity); gamma-cyclodextrin + H2O -> ?; gamma-cyclodextrin + H2O -> ? (cyclomaltodextrinase activity); maltooligosaccharides + H2O -> maltotriose + maltotetraose (alpha-amylase activity; product: main products); maltotriose + H2O -> ?; maltotriose + H2O -> ? (very low activity); substrate specificity, hydrolytic pattern, PFTA is a bifunctional enzyme showing alpha-amylase as well as cyclodextrin-hydrolyzing activity, but no transglycosylation activity, overview; pullulan + H2O -> panose + beta-cyclodextrin; pullulan + H2O -> panose + maltoheptaose (cyclomaltodextrinase activity); soluble starch + H2O -> ?; starch + H2O -> maltotriose + maltotetraose (alpha-amylase activity, preferred substrate; product: main products)
KM: kinetics; 0.52 mM for starch (pH 4.5, 90°C, recombinant enzyme); 2.16 mM for beta-cyclodextrin (pH 4.5, 90°C); 2.16 mM for beta-cyclodextrin (pH 4.5, 90°C, recombinant enzyme); 2.61 mM for alpha-cyclodextrin (pH 4.5, 90°C); 2.61 mM for alpha-cyclodextrin (pH 4.5, 90°C, recombinant enzyme); 5.12 mM for gamma-cyclodextrin (pH 4.5, 90°C); 5.12 mM for gamma-cyclodextrin (pH 4.5, 90°C, recombinant enzyme); 11.1 mM for acarbose (pH 4.5, 90°C); 11.1 mM for acarbose (pH 4.5, 90°C, recombinant enzyme); 62.9 mM for maltotriose (pH 4.5, 90°C); 62.9 mM for maltotriose (pH 4.5, 90°C, recombinant enzyme)
kcat: 67 s-1 for starch (pH 4.5, 90°C, recombinant enzyme); 173 s-1 for gamma-cyclodextrin (pH 4.5, 90°C); 173 s-1 for gamma-cyclodextrin (pH 4.5, 90°C, recombinant enzyme); 196 s-1 for beta-cyclodextrin (pH 4.5, 90°C); 196 s-1 for beta-cyclodextrin (pH 4.5, 90°C, recombinant enzyme); 228 s-1 for acarbose (pH 4.5, 90°C); 228 s-1 for acarbose (pH 4.5, 90°C, recombinant enzyme); 241 s-1 for alpha-cyclodextrin (pH 4.5, 90°C); 241 s-1 for alpha-cyclodextrin (pH 4.5, 90°C, recombinant enzyme); 268 s-1 for maltotriose (pH 4.5, 90°C); 268 s-1 for maltotriose (pH 4.5, 90°C, recombinant enzyme)
Specific activity: 176.4 µmol/min/mg; 176.4 µmol/min/mg (purified recombinant enzyme, substrate beta-cyclodextrin)
Subunits: x * 76084, amino acid sequence calculation; x * 76084, calculated from sequence; primary structure scheme
Molecular weight: 76084 Da (x * 76084, amino acid sequence calculation); 76084 Da (x * 76084, calculated from sequence)
pH optimum: 4.5; 4.5 (assay at)
pH range: 4-6 (about 50% of maximal activity at pH 4.0 and 6.0)
Temperature optimum: 90 °C; 90 °C (recombinant enzyme)
Temperature range: 70-100 °C (70°C: about 60% of maximal activity, 95°C: about 70% of maximal activity, 100°C: about 20% of maximal activity)
pH stability: 2.5 (37°C, 24 h, complete inactivation); 3 (37°C, 24 h, 20% loss of activity); 4-11 (37°C, 24 h, stable)
Thermal stability: highly thermostable recombinant enzyme; 85 °C (120 min, stable); 85 °C (purified recombinant enzyme, sodium acetate buffer, pH 5.0, completely stable for 120 min); 90 °C (half-life: 398 min); 90 °C (purified recombinant enzyme, sodium acetate buffer, pH 5.0, loss of 15-20% activity within 120 min); 95 °C (half-life: 114 min); 95 °C (purified recombinant enzyme, sodium acetate buffer, pH 5.0, loss of 25% activity within 120 min); 100 °C (1 h, more than 27% of initial activity remains); 100 °C (purified recombinant enzyme, sodium acetate buffer, pH 5.0, loss of 65% activity within 60 min)
Cloning: expression in Escherichia coli; PTFA, DNA and amino acid sequence determination and analysis, expression in Escherichia coli strain BL21(DE3) and MC1061
Purification: recombinant PFTA 32.6fold from Escherichia coli
Names used: cf. EC 3.2.1.1, alpha-amylase, the enzyme belongs to glycoside hydrolase family 13; PFTA

Kaulpiboon, J.; Pongsawasdi, P. Purification and characterization of cyclodextrinase from Paenibacillus sp. A11 (2005), Enzyme Microb. Technol., 36, 168-175.
Organisms: Paenibacillus sp., Paenibacillus sp. A11
Natural substrates and products: inducible enzyme [Paenibacillus sp., Paenibacillus sp. A11]
Substrates and products: alpha-cyclodextrin + H2O -> D-glucose + maltose (53% of the activity with beta-cyclodextrin; product: main products) [Paenibacillus sp.]; beta-cyclodextrin + H2O -> D-glucose + maltose (product: main products) [Paenibacillus sp.]; dextrin + H2O -> ? (29% of the activity with beta-cyclodextrin) [Paenibacillus sp., Paenibacillus sp. A11]; G1-alpha-cyclodextrin + H2O -> D-glucose + maltose (24% of the activity with beta-cyclodextrin; product: main products) [Paenibacillus sp.]; G1-beta-cyclodextrin + H2O -> D-glucose + maltose (32% of the activity with beta-cyclodextrin; product: main products) [Paenibacillus sp.]; G2-alpha-cyclodextrin + H2O -> D-glucose + maltose (19% of the activity with beta-cyclodextrin; product: main products) [Paenibacillus sp.]; G2-beta-cyclodextrin + H2O -> D-glucose + maltose (30% of the activity with beta-cyclodextrin; product: main products) [Paenibacillus sp.]; gamma-cyclodextrin + H2O -> D-glucose + maltose (59% of the activity with beta-cyclodextrin; product: main products) [Paenibacillus sp.]; maltoheptaose + H2O -> ? (41% of the activity with beta-cyclodextrin) [Paenibacillus sp.]; maltohexaose + H2O -> ? (33% of the activity with beta-cyclodextrin) [Paenibacillus sp., Paenibacillus sp. A11]; maltopentaose + H2O -> ? (18% of the activity with beta-cyclodextrin) [Paenibacillus sp., Paenibacillus sp. A11]; maltotetraose + H2O -> ? (12% of the activity with beta-cyclodextrin) [Paenibacillus sp., Paenibacillus sp. A11]; maltotriose + H2O -> ? (11% of the activity with beta-cyclodextrin) [Paenibacillus sp.]
Inhibitors (-): 1-ethyl-3-(3-dimethylaminopropyl) carbodiimide (5 mM, 37% inhibition) [Paenibacillus sp.]; acarbose (5 mM, 91% inhibition) [Paenibacillus sp.]; AgNO3 (10 mM, complete inhibition) [Paenibacillus sp.]; CuSO4 (10 mM, complete inhibition) [Paenibacillus sp.]; diethylpyrocarbonate (1 mM, complete inhibition) [Paenibacillus sp.]; FeSO4 (10 mM, 68% inhibition) [Paenibacillus sp.]; HgCl2 (10 mM, complete inhibition) [Paenibacillus sp.]; iodoacetamide (5 mM, 49% inhibition) [Paenibacillus sp.]; MgCl2 (10 mM, 35% inhibition) [Paenibacillus sp.]; MnCl2 (10 mM, 33% inhibition) [Paenibacillus sp.]; N-bromosuccinimide (89% inhibition at 0.1 mM, complete inhibition at 1 mM) [Paenibacillus sp.]; Phenylglyoxal (5 mM, 60% inhibition) [Paenibacillus sp.]; ZnCl2 (10 mM, 78% inhibition) [Paenibacillus sp.]
KM: 2.47 mM for beta-cyclodextrin (pH 7.0, 40°C) [Paenibacillus sp.]; 3.1 mM for gamma-cyclodextrin (pH 7.0, 40°C) [Paenibacillus sp.]; 5.66 mM for alpha-cyclodextrin (pH 7.0, 40°C) [Paenibacillus sp.]
kcat: 800 s-1 for alpha-cyclodextrin (pH 7.0, 40°C) [Paenibacillus sp.]; 1155 s-1 for gamma-cyclodextrin (pH 7.0, 40°C) [Paenibacillus sp.]; 2044 s-1 for beta-cyclodextrin (pH 7.0, 40°C) [Paenibacillus sp.]
Localisation: intracellular [Paenibacillus sp.]
Subunits: monomer (1 * 80000, SDS-PAGE) [Paenibacillus sp.]
Molecular weight: 80000 Da (gel filtration) [Paenibacillus sp.]
pH optimum: 7 [Paenibacillus sp.]
pH range: 5-8 (about 50% of maximal activity at pH 5.0 and 8.0) [Paenibacillus sp.]
Temperature optimum: 40 °C [Paenibacillus sp.]
Temperature range: 20-70 °C (20°C: about 65% of maximal activity, 70°C: about 40% of maximal activity) [Paenibacillus sp.]
pI: 5.4 (isoeletric focusing, pH-range 3-9) [Paenibacillus sp.]

Mizuno, M.; Tonozuka, T.; Uechi, A.; Ohtaki, A.; Ichikawa, K.; Kamitori, S.; Nishikawa, A.; Sakano, Y. The crystal structure of Thermoactinomyces vulgaris R-47 alpha-amylase II (TVA II) complexed with transglycosylated product (2004), Eur. J. Biochem., 271, 2530-2538.
Organisms: Thermoactinomyces vulgaris, Thermoactinomyces vulgaris R-47
Reaction and mechanism: cyclomaltodextrin + H2O = linear maltodextrin (TVA II is a bifunctional enzyme showing alpha-amylase as well as cyclodextrin-hydrolyzing activity, the enzyme hydrolyzes alpha-1,4-glucosidic linkages and alpha-1,6-glucosidic linkages, active site structure and substrate binding structure, Trp356 is involved in substrate binding, and Tyr374 is involved in substrate orientation for catalysis) [Thermoactinomyces vulgaris]
Substrates and products: cyclodextrin + H2O -> panose + maltoheptaose (cyclomaltodextrinase activity, hydrolysis of alpha-1,4-glucosidic linkages) [Thermoactinomyces vulgaris, Thermoactinomyces vulgaris R-47]; isopanose + H2O -> ? (cyclomaltodextrinase activity, hydrolysis of alpha-1,6-glucosidic linkages) [Thermoactinomyces vulgaris, Thermoactinomyces vulgaris R-47]; substrate specificity of the bifunctional enzyme, the enzyme hydrolyzes alpha-1,4-glucosidic linkages and alpha-1,6-glucosidic linkages, and performs transglycosylation reactions, overview [Thermoactinomyces vulgaris, Thermoactinomyces vulgaris R-47]; pullulan + H2O -> panose + ? (cyclomaltodextrinase activity, hydrolysis of alpha-1,4-glucosidic linkages) [Thermoactinomyces vulgaris, Thermoactinomyces vulgaris R-47]; starch + H2O -> maltooligosaccharides (alpha-amylase activity, preferred substrate, hydrolysis of alpha-1,4-glucosidic linkages) [Thermoactinomyces vulgaris, Thermoactinomyces vulgaris R-47]
KM: kinetic study [Thermoactinomyces vulgaris]; 0.19 mM for starch (mutant Y374A) [Thermoactinomyces vulgaris]; 0.23 mM for starch (wild-type enzyme) [Thermoactinomyces vulgaris]; 0.57 mM for pullulan (mutant Y374A) [Thermoactinomyces vulgaris]; 1.4 mM for pullulan (wild-type enzyme) [Thermoactinomyces vulgaris]
kcat: 4.8 s-1 for pullulan (mutant Y374A) [Thermoactinomyces vulgaris]; 9.4 s-1 for starch (mutant Y374A) [Thermoactinomyces vulgaris]; 120 s-1 for starch (wild-type enzyme) [Thermoactinomyces vulgaris]; 140 s-1 for pullulan (wild-type enzyme) [Thermoactinomyces vulgaris]
Variants: D325N (site-directed mutagenesis, inactive mutant) [Thermoactinomyces vulgaris]; Y374A (site-directed mutagenesis, the mutant shows reduced activity, and altered substrate specificity and kinetics compared to the wild-type enzyme) [Thermoactinomyces vulgaris]
Crystal structure: purified recombinant TVAII mutant enzyme D325N complexed with alpha-panosylpanose, hanging drop vapour diffusion method, 0.0015 ml of 20 mg/ml protein in 5 m Tris-HCl, pH 7.5, is mixed with 0.0015 ml of reservoir solution containing 1% w/v PEG 6000, 5 mM CaCl2, and 40 mM MES-NaOH, pH 6.1, soaking of crystals in cryoprotection solution containing 20% v/v 2-methyl-2,4-pentanediol, 20% w/v PEG 6000, and 2.5 mM CaCl2, X-ray diffraction structure determination and analysis at 2.2 A resolution, modelling [Thermoactinomyces vulgaris]
Cloning: expression of mutant enzymes in Escherichai coli strain MV1184 [Thermoactinomyces vulgaris]
Names used: alpha-amylase II [Thermoactinomyces vulgaris]; cf. EC 3.2.1.1, alpha-amylase [Thermoactinomyces vulgaris]; TVA II [Thermoactinomyces vulgaris]